Mitochondrial pathway: NAD biosynthesis and metabolism
Species: Mus musculus
Database: MitoCarta3.0 (Rath et al. 2021, PMID:33174596)
Parent terms: is a Metals and cofactors

Members (13):
- Kmo (kynurenine 3-monooxygenase): (outer membrane)
- Kyat3 (kynurenine aminotransferase 3): (matrix)
- Nadk2 (NAD kinase 2, mitochondrial): (matrix)
- Naxd (NAD(P)HX dehydratase): (inner membrane)
- Naxe (NAD(P)HX epimerase): (matrix)
- Nmnat3 (nicotinamide nucleotide adenylyltransferase 3): (matrix)
- Nnt (nicotinamide nucleotide transhydrogenase): (inner membrane)
- Noct (nocturnin): (matrix)
- Nudt13 (nudix hydrolase 13): (matrix)
- Sirt3 (sirtuin 3): (matrix)
- Sirt4 (sirtuin 4): (matrix)
- Sirt5 (sirtuin 5): (matrix)
- Slc25a51 (solute carrier family 25, member 51): (inner membrane)
